Drug: Chlorzoxazone (JAN/USP/INN)
KEGG drug D00771
Also called: Paraflex (TN)

Properties:
  Formula: C7H4ClNO2
  Exact mass: 168.9931
  Mol weight: 169.56

Efficacy:
  Skeletal muscle relaxant

Class:
  Musculo-skeletal system agent
  DG02029  Muscle relaxant
  DG01974  Centrally acting muscle relaxant

Products:
  CHLORZOXAZONE (A-S Medication Solutions), CHLORZOXAZONE (A-S Medication Solutions), CHLORZOXAZONE (AXIS Pharmaceutics), CHLORZOXAZONE (Actavis Pharma), CHLORZOXAZONE (Aurobindo Pharma Limited), CHLORZOXAZONE (Bryant Ranch Prepack), CHLORZOXAZONE (Bryant Ranch Prepack), CHLORZOXAZONE (Bryant Ranch Prepack), CHLORZOXAZONE (Cameron Pharmaceuticals), CHLORZOXAZONE (Cameron Pharmaceuticals), CHLORZOXAZONE (DIRECT RX), CHLORZOXAZONE (Glenmark Pharmaceuticals), CHLORZOXAZONE (Lake Erie Medical DBA Quality Care Products LLC), CHLORZOXAZONE (Mayne Pharma), CHLORZOXAZONE (Medsource Pharmaceuticals), CHLORZOXAZONE (Mikart), CHLORZOXAZONE (Mikart), CHLORZOXAZONE (Novitium Pharma LLC), CHLORZOXAZONE (PD-Rx Pharmaceuticals), CHLORZOXAZONE (Par Pharmaceutical), CHLORZOXAZONE (Proficient Rx LP), CHLORZOXAZONE (REMEDYREPACK), CHLORZOXAZONE (REMEDYREPACK), CHLORZOXAZONE (REMEDYREPACK), CHLORZOXAZONE (RPK Pharmaceuticals), CHLORZOXAZONE (Solubiomix), CHLORZOXAZONE (St. Mary's Medical Park Pharmacy), CHLORZOXAZONE (Trigen Laboratories), CHLORZOXAZONE (TruPharma), LORZONE (Vertical Pharmaceuticals), CHLORZOXAZONE (i3 Pharmaceuticals)

Classification:
  Anatomical Therapeutic Chemical (ATC) classification > M MUSCULO-SKELETAL SYSTEM > M03 MUSCLE RELAXANTS > M03B MUSCLE RELAXANTS, CENTRALLY ACTING AGENTS > M03BB Oxazol, thiazine, and triazine derivatives > M03BB03 Chlorzoxazone
  USP drug classification > Skeletal Muscle Relaxants > Chlorzoxazone
  Classification of Japanese OTC drugs > Agents for nervous and sensory systems > 08 Other drugs for nervous and sensory organs
  Risk category of Japanese OTC drugs > Second-class OTC drugs > Inorganic and organic chemicals > Chlorzoxazone
  Drug groups > Musculo-skeletal system agent > DG02029  Muscle relaxant > DG01974  Centrally acting muscle relaxant

Comment:
  Benzoxazole derivative
  Same as: C07931
  ATC code: M03BB03
  Product: D00771<US>

Cross-references:
  CAS: 95-25-0
  PubChem: 7847836
  ChEBI: 3655
  PDB-CCD: CLW[PDBj]
  LigandBox: D00771
  NIKKAJI: J3.950K
